One subsystem of iAM_Pk459, a genome-scale metabolic model of Plasmodium knowlesi strain H: 1 reaction and 5 genes.
The model file names no subsystems; reactions are grouped by the subsystem or pathway that their identifiers have in BiGG, VMH, KEGG or MetaCyc, so a group may be only a fragment of its pathway.

1. Fatty acid  CoA ligase  tetradecanoate
   ATP + CoA + Tetradecanoate (n-C14:0) -> AMP + Diphosphate + Tetradecanoyl-CoA (n-C14:0CoA)  (cytosol)
   Genes: PKNH_0405800 or PKNH_1007700 or PKNH_1130800 or PKNH_1458600 or PKNH_1144300

Genes: PKNH_0405800, PKNH_1007700, PKNH_1130800, PKNH_1458600, PKNH_1144300

Subsystem: Fatty Acid Degradation